Mycotoxin biosynthesis in Metarhizium robertsii (strain ARSEF 23 / ATCC MYA-3075) (Metarhizium anisopliae (strain ARSEF 23))

Class: Mycotoxin biosynthesis

Member: Nitrosuccinic acid decarboxylase npaB, gene npaB, UniProt E9F688, EC 4.1.1.-
  Cofactors: Mg(2+)
  Function: Nitrosuccinic acid decarboxylase; part of the gene cluster that mediates the biosynthesis of the deadly neurotoxic nitroalkane 3-nitropropanoic acid (3-NPA) that acts as an antimetabolite of succinate and irreversibly inhibits succinate dehydrogenase and disrupts mitochondrial oxidative phosphorylation (PubMed:38588324). NpaB facilitates decarboxylation of nitrosuccinic acid produced by the nitrosuccinic acid synthase npaA to yield the final product of the cluster, the lethal mycotoxin 3-NPA (By similarity).
  Evidence for the pathway: by similarity
Member: Aminotransferase swnA, gene swnA, UniProt E9F8L8, EC 2.6.1.-
  Cofactors: pyridoxal 5'-phosphate
  Function: Aminotransferase; part of the gene cluster that mediates the biosynthesis of swainsonine (SW), a cytotoxic fungal alkaloid and a potential cancer therapy drug (PubMed:28381497, PubMed:32786262). Swainsonine production occurs via a multibranched pathway and is dispensable for fungal colonization of plants and infection of insect hosts (PubMed:32786262). The first step of swainsonine biosynthesis is the production of the precursor pipecolic acid (PA) via conversion of L-lysine (Lys) to 1-piperideine-6-carboxylate (P6C) by the aminotransferase swnA, the latter being further reduced to PA by the reductase swnR (PubMed:32786262). PA can be converted from lysine by both the SW biosynthetic cluster and the unclustered genes such as lysine cyclodeaminase (PubMed:32786262). The PKS-NRPS hybrid synthetase swnK uptakes and condensates PA and malonyl-CoA with and without skipping of the ketoreductase (KR) domain in order to produce 3 intermediates, 1-oxoindolizidine, (1S)-1-hydroxyindolizin, and (1R)-1-hydroxyindolizine; with the transisomer (1S)-1-hydroxyindolizin being predominant (PubMed:32786262). The terminal thioester reductase (TE) domain of swnK is involved in reduction of the thioester bond to release the intermediate aldehydes (PubMed:32786262). The oxidoreductase swnN could contribute to the reduction of 1-oxoindolizidine to (1S)-1-hydroxyindolizin and (1R)-1-hydroxyindolizine, contributing to the major route of SW production (Probable). The dioxygenase swnH2 would be responsible for the oxidization of (1R)-1-hydroxyindolizine into (1R,2S)-1,2-dihydroxyindolizine and of (1S)-1-hydroxyindolizin to yield both (1R,2S)-1,2-dihydroxyindolizine and (1S,2S)-1,2-dihydroxyindolizine (PubMed:32786262). The dioxygenase swnH1 then performs the conversion of the 1,2-dihydroxyindolizine epimers to SW (PubMed:32786262).
  Evidence for the pathway: experimental (PMID:32786262)
Member: Dioxygenase swnH1, gene swnH1, UniProt E9F8L9, EC 1.14.11.-
  Cofactors: Fe cation
  Function: Dioxygenase; part of the gene cluster that mediates the biosynthesis of swainsonine (SW), a cytotoxic fungal alkaloid and a potential cancer therapy drug (PubMed:28381497, PubMed:32786262). Swainsonine production occurs via a multibranched pathway and is dispensable for fungal colonization of plants and infection of insect hosts (PubMed:32786262). The first step of swainsonine biosynthesis is the production of the precursor pipecolic acid (PA) via conversion of L-lysine (Lys) to 1-piperideine-6-carboxylate (P6C) by the aminotransferase swnA, the latter being further reduced to PA by the reductase swnR (PubMed:32786262). PA can be converted from lysine by both the SW biosynthetic cluster and the unclustered genes such as lysine cyclodeaminase (PubMed:32786262). The PKS-NRPS hybrid synthetase swnK uptakes and condensates PA and malonyl-CoA with and without skipping of the ketoreductase (KR) domain in order to produce 3 intermediates, 1-oxoindolizidine, (1S)-1-hydroxyindolizin, and (1R)-1-hydroxyindolizine; with the transisomer (1S)-1-hydroxyindolizin being predominant (PubMed:32786262). The terminal thioester reductase (TE) domain of swnK is involved in reduction of the thioester bond to release the intermediate aldehydes (PubMed:32786262). The oxidoreductase swnN could contribute to the reduction of 1-oxoindolizidine to (1S)-1-hydroxyindolizin and (1R)-1-hydroxyindolizine, contributing to the major route of SW production (Probable). The dioxygenase swnH2 would be responsible for the oxidization of (1R)-1-hydroxyindolizine into (1R,2S)-1,2-dihydroxyindolizine and of (1S)-1-hydroxyindolizin to yield both (1R,2S)-1,2-dihydroxyindolizine and (1S,2S)-1,2-dihydroxyindolizine (PubMed:32786262). The dioxygenase swnH1 then performs the conversion of the 1,2-dihydroxyindolizine epimers to SW (PubMed:32786262).
  Evidence for the pathway: experimental (PMID:32786262)
Member: Dioxygenase swnH2, gene swnH2, UniProt E9F8M4, EC 1.14.11.-
  Cofactors: Fe cation
  Function: Dioxygenase; part of the gene cluster that mediates the biosynthesis of swainsonine (SW), a cytotoxic fungal alkaloid and a potential cancer therapy drug (PubMed:28381497, PubMed:32786262). Swainsonine production occurs via a multibranched pathway and is dispensable for fungal colonization of plants and infection of insect hosts (PubMed:32786262). The first step of swainsonine biosynthesis is the production of the precursor pipecolic acid (PA) via conversion of L-lysine (Lys) to 1-piperideine-6-carboxylate (P6C) by the aminotransferase swnA, the latter being further reduced to PA by the reductase swnR (PubMed:32786262). PA can be converted from lysine by both the SW biosynthetic cluster and the unclustered genes such as lysine cyclodeaminase (PubMed:32786262). The PKS-NRPS hybrid synthetase swnK uptakes and condensates PA and malonyl-CoA with and without skipping of the ketoreductase (KR) domain in order to produce 3 intermediates, 1-oxoindolizidine, (1S)-1-hydroxyindolizin, and (1R)-1-hydroxyindolizine; with the transisomer (1S)-1-hydroxyindolizin being predominant (PubMed:32786262). The terminal thioester reductase (TE) domain of swnK is involved in reduction of the thioester bond to release the intermediate aldehydes (PubMed:32786262). The oxidoreductase swnN could contribute to the reduction of 1-oxoindolizidine to (1S)-1-hydroxyindolizin and (1R)-1-hydroxyindolizine, contributing to the major route of SW production (Probable). The dioxygenase swnH2 would be responsible for the oxidization of (1R)-1-hydroxyindolizine into (1R,2S)-1,2-dihydroxyindolizine and of (1S)-1-hydroxyindolizin to yield both (1R,2S)-1,2-dihydroxyindolizine and (1S,2S)-1,2-dihydroxyindolizine (PubMed:32786262). The dioxygenase swnH1 then performs the conversion of the 1,2-dihydroxyindolizine epimers to SW (PubMed:32786262).
  Evidence for the pathway: experimental (PMID:32786262)
Member: PKS-NRPS hybrid synthetase swnK, gene swnK, UniProt E9F8M3, EC 2.3.1.-
  L-pipecolate + malonyl-CoA + 2 NADPH + 4 H(+) => (8aS)-octahydroindolizin-1-one + CO2 + 2 NADP(+) + CoA + 2 H2O [RHEA:65392] PMID:32786262
  L-pipecolate + malonyl-CoA + 3 NADPH + 5 H(+) => (1R,8aS)-octahydroindolizin-1-ol + CO2 + 3 NADP(+) + CoA + 2 H2O [RHEA:67128] PMID:32786262
  L-pipecolate + malonyl-CoA + 3 NADPH + 5 H(+) => (1S,8aS)-octahydroindolizin-1-ol + CO2 + 3 NADP(+) + CoA + 2 H2O [RHEA:67132] PMID:32786262
  Function: PKS-NRPS hybrid synthetase; part of the gene cluster that mediates the biosynthesis of swainsonine (SW), a cytotoxic fungal alkaloid and a potential cancer therapy drug (PubMed:28381497, PubMed:32786262). Swainsonine production occurs via a multibranched pathway and is dispensable for fungal colonization of plants and infection of insect hosts (PubMed:32786262). The first step of swainsonine biosynthesis is the production of the precursor pipecolic acid (PA) via conversion of L-lysine (Lys) to 1-piperideine-6-carboxylate (P6C) by the aminotransferase swnA, the latter being further reduced to PA by the reductase swnR (PubMed:32786262). PA can be converted from lysine by both the SW biosynthetic cluster and the unclustered genes such as lysine cyclodeaminase (PubMed:32786262). The PKS-NRPS hybrid synthetase swnK uptakes and condensates PA and malonyl-CoA with and without skipping of the ketoreductase (KR) domain in order to produce 3 intermediates, 1-oxoindolizidine, (1S)-1-hydroxyindolizin, and (1R)-1-hydroxyindolizine; with the transisomer (1S)-1-hydroxyindolizin being predominant (PubMed:32786262). The terminal thioester reductase (TE) domain of swnK is involved in reduction of the thioester bond to release the intermediate aldehydes (PubMed:32786262). The oxidoreductase swnN could contribute to the reduction of 1-oxoindolizidine to (1S)-1-hydroxyindolizin and (1R)-1-hydroxyindolizine, contributing to the major route of SW production (Probable). The dioxygenase swnH2 would be responsible for the oxidization of (1R)-1-hydroxyindolizine into (1R,2S)-1,2-dihydroxyindolizine and of (1S)-1-hydroxyindolizin to yield both (1R,2S)-1,2-dihydroxyindolizine and (1S,2S)-1,2-dihydroxyindolizine (PubMed:32786262). The dioxygenase swnH1 then performs the conversion of the 1,2-dihydroxyindolizine epimers to SW (PubMed:32786262).
  Evidence for the pathway: experimental (PMID:32786262)
Member: Oxidoreductase swnN, gene swnN, UniProt E9F8M1, EC 1.3.1.-
  Function: Oxidoreductase; part of the gene cluster that mediates the biosynthesis of swainsonine (SW), a cytotoxic fungal alkaloid and a potential cancer therapy drug (PubMed:28381497, PubMed:32786262). Swainsonine production occurs via a multibranched pathway and is dispensable for fungal colonization of plants and infection of insect hosts (PubMed:32786262). The first step of swainsonine biosynthesis is the production of the precursor pipecolic acid (PA) via conversion of L-lysine (Lys) to 1-piperideine-6-carboxylate (P6C) by the aminotransferase swnA, the latter being further reduced to PA by the reductase swnR (PubMed:32786262). PA can be converted from lysine by both the SW biosynthetic cluster and the unclustered genes such as lysine cyclodeaminase (PubMed:32786262). The PKS-NRPS hybrid synthetase swnK uptakes and condensates PA and malonyl-CoA with and without skipping of the ketoreductase (KR) domain in order to produce 3 intermediates, 1-oxoindolizidine, (1S)-1-hydroxyindolizin, and (1R)-1-hydroxyindolizine; with the transisomer (1S)-1-hydroxyindolizin being predominant (PubMed:32786262). The terminal thioester reductase (TE) domain of swnK is involved in reduction of the thioester bond to release the intermediate aldehydes (PubMed:32786262). The oxidoreductase swnN could contribute to the reduction of 1-oxoindolizidine to (1S)-1-hydroxyindolizin and (1R)-1-hydroxyindolizine, contributing to the major route of SW production (Probable). The dioxygenase swnH2 would be responsible for the oxidization of (1R)-1-hydroxyindolizine into (1R,2S)-1,2-dihydroxyindolizine and of (1S)-1-hydroxyindolizin to yield both (1R,2S)-1,2-dihydroxyindolizine and (1S,2S)-1,2-dihydroxyindolizine (PubMed:32786262). The dioxygenase swnH1 then performs the conversion of the 1,2-dihydroxyindolizine epimers to SW (PubMed:32786262).
  Evidence for the pathway: curator inference (PMID:32786262)
Member: Oxidoreductase swnR, gene swnR, UniProt E9F8M2, EC 1.5.3.7
  L-1-piperideine-6-carboxylate + H2O2 + H(+) => L-pipecolate + O2 [RHEA:11992] PMID:32786262
  Function: Oxidoreductase; part of the gene cluster that mediates the biosynthesis of swainsonine (SW), a cytotoxic fungal alkaloid and a potential cancer therapy drug (PubMed:28381497, PubMed:32786262). Swainsonine production occurs via a multibranched pathway and is dispensable for fungal colonization of plants and infection of insect hosts (PubMed:32786262). The first step of swainsonine biosynthesis is the production of the precursor pipecolic acid (PA) via conversion of L-lysine (Lys) to 1-piperideine-6-carboxylate (P6C) by the aminotransferase swnA, the latter being further reduced to PA by the reductase swnR (PubMed:32786262). PA can be converted from lysine by both the SW biosynthetic cluster and the unclustered genes such as lysine cyclodeaminase (PubMed:32786262). The PKS-NRPS hybrid synthetase swnK uptakes and condensates PA and malonyl-CoA with and without skipping of the ketoreductase (KR) domain in order to produce 3 intermediates, 1-oxoindolizidine, (1S)-1-hydroxyindolizin, and (1R)-1-hydroxyindolizine; with the transisomer (1S)-1-hydroxyindolizin being predominant (PubMed:32786262). The terminal thioester reductase (TE) domain of swnK is involved in reduction of the thioester bond to release the intermediate aldehydes (PubMed:32786262). The oxidoreductase swnN could contribute to the reduction of 1-oxoindolizidine to (1S)-1-hydroxyindolizin and (1R)-1-hydroxyindolizine, contributing to the major route of SW production (Probable). The dioxygenase swnH2 would be responsible for the oxidization of (1R)-1-hydroxyindolizine into (1R,2S)-1,2-dihydroxyindolizine and of (1S)-1-hydroxyindolizin to yield both (1R,2S)-1,2-dihydroxyindolizine and (1S,2S)-1,2-dihydroxyindolizine (PubMed:32786262). The dioxygenase swnH1 then performs the conversion of the 1,2-dihydroxyindolizine epimers to SW (PubMed:32786262).
  Evidence for the pathway: curator inference (PMID:32786262)
